Pathway figure: Mechanism of action of microtitre plate based complement activation assays
Paper: Interpretation of Serological Complement Biomarkers in Disease. Kristina N. Ekdahl, et al. Front Immunol. 2018;9:2237. PMC6207586, F6
Automatic matches of the figure's words to Homo sapiens gene names (unchecked): C6, C7, C9

Caption: Mechanism of action of microtitre plate based complement activation assays. Schematic representation of the mechanisms for commercially available enzyme immune assays (EIA) to monitor complement activation via the three different pathways. Wells of microtiter plates are coated with ligands for the recognition molecules within each pathway. For each assay, serum supplemented with inhibitors for the other two pathways is incubated. After complement activation, the readout for all assays is formation of the terminal complement complex C5b-9.
